Tyrosine metabolism in Zea mays
Subsystem of Published model iRS1563, a genome-scale metabolic model of Zea mays. It holds 21 reactions and 24 genes.
The model file names no subsystems; reactions are grouped by the subsystem or pathway that their identifiers have in BiGG, VMH, KEGG or MetaCyc, so a group may be only a fragment of its pathway.

1. 1,2-Benzenediol:oxygen oxidoreductase
   Oxygen + 2 L-Tyrosine <-> 2 3,4-Dihydroxy-L-phenylalanine  (cytoplasm)
   Genes: LOC103632103 [GRMZM2G025072] and LOC103632103 [GRMZM2G078656]

2. 3,4-dihydroxy-L-phenylalanine:oxygen oxidoreductase
   Oxygen + 2 3,4-Dihydroxy-L-phenylalanine <-> 2 H2O + 2 Dopaquinone  (cytoplasm)
   Genes: LOC100304324 [GRMZM2G105466] or LOC100282823 [GRMZM2G336908]

3. 3,4-Dihydroxy-L-phenylalanine carboxy-lyase
   3,4-Dihydroxy-L-phenylalanine -> CO2 + Dopamine  (cytoplasm)
   Genes: LOC103635621 [GRMZM2G018238] or LOC103635621 [GRMZM2G018238] or LOC103635621 [GRMZM2G018238]

4. 4-(2-Aminoethyl)-1,2-benzenediol:oxygen oxidoreductase(deaminating)(flavin-containing)
   H2O + Oxygen + Dopamine -> NH3 + H2O2 + 3,4-Dihydroxyphenylacetaldehyde  (cytoplasm)
   Genes: LOC100285062 [GRMZM2G136918] or LOC100285843 [GRMZM2G148769] or LOC100285843 [GRMZM2G148769]

5. 3,4-Dihydroxyphenylacetaldehyde:NAD+ oxidoreductase
   H2O + NAD+ + 3,4-Dihydroxyphenylacetaldehyde <-> NADH + 2 H+ + 3,4-Dihydroxyphenylacetate  (cytoplasm)
   Genes: LOC100384722 [GRMZM2G143235]

6. L-tyrosine carboxy-lyase (tyramine-forming)
   L-Tyrosine <-> CO2 + Tyramine  (cytoplasm)
   Genes: LOC542549 [GRMZM2G057000]

7. Tyramine:oxygen oxidoreductase(deaminating)(flavin-containing)
   H2O + Oxygen + Tyramine -> NH3 + H2O2 + 4-Hydroxyphenylacetaldehyde  (cytoplasm)
   Genes: GRMZM2G076673

8. L-tyrosine carboxy-lyase (tyramine-forming)
   L-Tyrosine <-> CO2 + Tyramine  (plastid)
   Genes: LOC100273383 [GRMZM2G025832]

9. L-tyrosine ammonia-lyase (trans-p-hydroxycinnamate-forming)
   L-Tyrosine <-> NH3 + 4-Coumarate  (cytoplasm)

10. 4-fumarylacetoacetate fumarylhydrolase
   H+ + Fumarate + Acetoacetate <-> H2O + 4-Fumarylacetoacetate  (cytoplasm)
   Genes: LOC103647427 [GRMZM2G127717]

11. 4-Maleylacetoacetate cis-trans-isomerase
   4-Maleylacetoacetate <-> 4-Fumarylacetoacetate  (cytoplasm)
   Genes: LOC100501848 [GRMZM2G022904] or LOC100501848 [GRMZM2G022904]

12. rxn01203
   Pyruvate + Succinate semialdehyde <-> 2,4-Dihydroxyhept-2-enedioate  (cytoplasm)

13. rxn01824
   NADPH + Oxygen + Homogentisate -> H2O + NADP+ + CO2 + H+ + Gentisate aldehyde  (cytoplasm)
   Genes: LOC100283955 [GRMZM2G135970]

14. Homogentisate:oxygen 1,2-oxidoreductase (decyclizing)
   Oxygen + Homogentisate <-> H+ + 4-Maleylacetoacetate  (cytoplasm)
   Genes: LOC100216664 [GRMZM2G006119]

15. 4-Hydroxyphenylacetate:CoA ligase (AMP-forming)
   ATP + CoA + 4-Hydroxyphenylacetate <-> Diphosphate + AMP + H+ + 4-Hydroxyphenylacetyl-CoA  (cytoplasm)
   Genes: LOC103627785 [GRMZM2G069298] and LOC103627785 [GRMZM2G069298]

16. rxn03268
   Glycine + 4-Hydroxyphenylacetyl-CoA -> CoA + H+ + p-Hydroxyphenylacetylglycine  (cytoplasm)
   Genes: LOC100279817 [GRMZM2G074015]

17. 4-hydroxyphenylpyruvate carboxy-lyase
   H+ + 3-(4-Hydroxyphenyl)pyruvate -> CO2 + 4-Hydroxyphenylacetaldehyde  (cytoplasm)
   Genes: LOC103646858 [GRMZM2G141383]

18. L-dopachrome:oxygen oxidoreductase
   H+ + L-Dopachrome <-> CO2 + 5,6-Dihydroxyindole  (cytoplasm)
   Genes: LOC100273486 [GRMZM2G344476]

19. rxn02771
   S-Adenosyl-L-methionine + N-Methyltyramine -> S-Adenosyl-L-homocysteine + Hordenine  (cytoplasm)

20. rxn02885
   2-Hydroxyhepta-2,4-dienedioate -> 2-Oxohept-3-enedioate  (cytoplasm)
   Genes: LOC100274307 [GRMZM2G096020] or LOC100382272 [GRMZM2G055320] or LOC100283944 [GRMZM2G145179] or LOC103653944 [GRMZM2G054013] or LOC100382272 [GRMZM2G055320] or LOC100382272 [GRMZM2G055320] or LOC100191850 [GRMZM2G122787]

21. 3,4-Dihydroxyphenylethyleneglycol:NAD+ oxidoreductase
   NAD+ + 3,4-Dihydroxyphenylethyleneglycol <-> NADH + H+ + 3,4-Dihydroxymandelaldehyde  (cytoplasm)
   Genes: LOC541648 [GRMZM2G181362]

Genes: LOC103632103, LOC100304324, LOC100282823, LOC542549, LOC100273383, LOC103647427, LOC103635621, GRMZM2G076673, LOC100283955, LOC100216664, LOC103627785, LOC100501848, LOC100384722, LOC103646858, LOC100273486, LOC100274307, LOC100382272, LOC100283944, LOC103653944, LOC100191850, LOC100285062, LOC100285843, LOC100279817, LOC541648